Organism: Homo sapiens

Complexes listed under this subunit:
- F12, [this subunit] x3 [PDB; PDB:6szw]
- [this subunit] x3 [PDB; PDB:1p32, PDB:3rpx]
- HT_SC_Cluster127: [this subunit], PITRM1, GMPPA, GMPPB [Compleat]
- p32-CBF-DNA complex: NFYA, NFYB, [this subunit], NFYC [CORUM, Compleat; PMID 15243141]
- HT_DM_Cluster252: KCNJ13, KCNJ1, KCNJ4, KCNJ6, KCNJ5, KCNJ3, KCNJ2, KCNJ10, [this subunit], KCNJ12, KCNJ11, KCNJ8, KCNJ9, KCNJ15, KCNJ16, KCNJ14 [Compleat; PMID 22036573]

Subunit: C1QBP